EC 3.4.21.46: complement factor D (BRENDA) (part 1 of 3)
Reaction: selective cleavage of Arg-/-Lys bond in complement factor B when in complex with complement subcomponent C3b or with cobra venom factor
Class: Hydrolases > Acting on peptide bonds (peptidases) > Serine endopeptidases
Synonyms: C3 proactivator convertase, convertase, C3 proactivator, esterase, properdin factor D, factor D, factor D (complement), 28 kDa protein, adipocyte, Adipsin, C3 convertase activator, endogenous vascular elastase, fD, Df, Df protein, vascular endothelial growth factor D, VEGF-D, platelet-derived growth factor D, PDGF-D, vascular endothelial growth factor, complement factor D/adipsin and kallikrein-like serine protease, PoDAK, alternative complement pathway component Factor D, CFD

Protein in Homo sapiens: studied in [Harper 1985, Davis III 1984, Reid 1981, Davies 1979, Lesavre 1979, Volanakis 1977, Balke 1995, Kim 1995, Cole 1997, Catana 1991, Miyata 1990, Volanakis 1993, Kitano 2000, Harris 2005, Schaefer 2008, Liu 2008, Kinnunen 2009, Ahmad 2011, Glasgow 2009, Ming 2009, Hu 2010, Deng 2009, Forneris 2010, Huang 2015]; CFD (P00746) [Jing 1999, Jing 1998, Forneris 2014, Katschke 2012, Vulpetti 2018, Ezure 2019, Lorthiois 2017, Karki 2019]; two children with meningococcal septic shock [Sprong 2006]; chronic renal failure patients with arteriosklerosis obliterans [Oda 2004]; CFD (P00746) (complement factor D precursor; asymptomatic malaria patients from Papua New Guinea) [Luginbuehl 2007]; VEGFD (O43915) [Li 2009, Toivanen 2009]
Natural substrates and products in Homo sapiens: the enzyme is a component of the alternative pathway of human complement [Reid 1981, Davies 1979]; factor D causes a dose-dependent decrease of the formyl-norleucyl-Leu-Phe-norleucyl-Tyr-Leu-stimulated lactoferrin degranulation [Balke 1995]; complement factor D mediates rosette formation of malaria infected bood cells [Luginbuehl 2007]; complement component C3bB + H2O -> ? [Forneris 2014, Katschke 2012, Huang 2015]; complement factor B + H2O -> ? [Huang 2015, Karki 2019]; complement factor B + H2O -> fragment Ba + fragment Bb [Lorthiois 2017]
Substrates and products in Homo sapiens: factor B + H2O -> Bb fragment + Ba fragment [Davis III 1984]; factor B + H2O -> Bb fragment + Ba fragment (cleavage at a single Arg-Lys bond) [Reid 1981]; N-benzoyl-Ile-Glu-Gly-Arg-p-nitroanilide + H2O -> ? [Davies 1979, Lesavre 1979]; factor B + H2O -> Bb fragment + Ba fragment (the Ba fragment constitutes the amino-terminal region and the Bb fragment the carboxy-terminal region of factor B) [Lesavre 1979]; acetyl-Gly-L-Lys methyl ester + H2O -> ? [Volanakis 1977]; Benzoyl-L-Arg methyl ester + H2O -> Benzoyl-L-Arg + methanol [Volanakis 1977]; N-Acetyl-L-Tyr ethyl ester + H2O -> ? [Volanakis 1977]; Nalpha-acetyl-L-Arg methyl ester + H2O -> ? [Volanakis 1977]; Nalpha-acetyl-L-Lys methyl ester + H2O -> ? [Volanakis 1977]; Nalpha-Benzoyl-L-Arg ethyl ester + H2O -> ? [Volanakis 1977]; Nalpha-tosyl-L-Lys methyl ester + H2O -> ? [Volanakis 1977]; Nepsilon-carbobenzoxy-L-Lys methyl ester + H2O -> ? [Volanakis 1977]; p-tosyl-L-Arg methyl ester + H2O -> ? [Volanakis 1977]; benzyloxycarbonyl-Lys thiobenzyl ester + H2O -> benzyloxycarbonyl-Lys + phenylmethanethiol [Kim 1995]; benzyloxycarbonyl-Arg-benzyl thioester + H2O -> ? [Volanakis 1993]; benzyloxycarbonyl-Lys-Arg-isobutyl thioester + H2O -> ? [Volanakis 1993]; factor B + H2O -> Ba + Bb (product: smaller and larger cleavage subunit of factor B, respectively) [Harris 2005]; Ac-Lys-Arg-4-nitroanilide + H2O -> Ac-Lys-Arg + 4-nitroaniline [Forneris 2010]; pro-convertase C3bB + H2O -> active C3 convertase C3bBb + ? [Forneris 2010]; benzyloxycarbonyl-Lys-thiobenzylester + H2O -> ? [Vulpetti 2018]; benzyloxycarbonyl-L-Lys-thiobenzyl ester + H2O -> benzyloxycarbonyl-L-Lys + thiobenzoate [Lorthiois 2017]
Metals and ions in Homo sapiens: Mg2+ (required) [Lesavre 1979]
Activators (+) in Homo sapiens: A direct repeat element located in the proximal human vegf-D gene promoter, consisting of a consensus half-site (AGGTCA) at -125/-119 and a degenerated direct repeat half-site (ATGTTA) at -99/-94 is sufficient and necessary for vegf-D transcription. The vegf-D direct repeat element is bound and activated by the orphan receptors hepatocyte nuclear factor 4A and chicken ovalbumin upstream promoter transcription factor 1 and 2 as well as transcriptional coactivators glucocorticoid receptor interacting protein 1 and cyclic AMP-responsive element binding protein-binding protein to drive vegf-D gene transcription. Histone deacetylase inhibition by trichostatin A leads to accumulation of acetylated histones H3/H4 at the vegf-D promoter, up-regulation of vegf-D mRNA levels, and transactivation of vegf-D promoter reporter gene constructs in cancer cell lines [Schaefer 2008]; adenovirus-mediated expression of VEGF-D is significantly higher than that of baculovirus [Kinnunen 2009]; complement factor B (the enzyme factor D is activated by its substrate factor B through interactions outside the active site. The substrate-binding, or exosite, region displays a well defined and rigid conformation) [Forneris 2014]; matriptase [Huang 2015]
Inhibitors (-) in Homo sapiens: 3,4-dichloroisocoumarin (mechanism-based inactivation) [Harper 1985]; diisopropyl fluorophosphate [Reid 1981, Volanakis 1977, Cole 1997]; isatoic anhydride [Jing 1998]; human factor D is a self-inhibited thrombin-like serine proteinase. Ser199 of the self-inhibitory loop blocks the formation of the canonical active configurations [Forneris 2014]; anti-factor D Fab fragment (an Escherichia coli-expressed, humanized Fab fragment, derived from monoclonal antibody 166-32, and designed as specific enzyme inhibitor targeting the exosite. Anti-factor D Fab fragment prevents factor D-mediated proteolytic activation of its macromolecular substrate C3bB, but not proteolysis of a small synthetic substrate, indicating that the inhibitor does not block access of the substrate to the catalytic site, binding structure and inhibitory mechanism, overview. The structures show that the AFD-binding site includes surface loops of the enzyme that form part of the enzyme's exosite. Anti-factor D Fab fragment inhibits the enzyme proteolytic function by interfering with macromolecular substrate access rather than by inhibiting the enzyme catalysis) [Katschke 2012]; (1R,2S)-2-([4-[3-(aminomethyl)anilino]quinazolin-2-yl]amino)cyclohexane-1-carboxylic acid [Vulpetti 2018]; (2S)-2-([4-[3-(aminomethyl)anilino]pyrimidin-2-yl]amino)-3-methylbutanoic acid [Vulpetti 2018]; (2S)-2-([4-[3-(aminomethyl)anilino]quinazolin-2-yl]amino)-3-methylbutanoic acid [Vulpetti 2018]; 1-(2-[(1R,3S,5R)-3-[(6-bromopyridin-2-yl)carbamoyl]-2-azabicyclo[3.1.0]hexan-2-yl]-2-oxoethyl)-1H-indazole-3-carboxamide [Vulpetti 2018]; 1-[2-[(1R,3S,5R)-3-[[(1R)-1-(3-chloro-2-fluorophenyl)ethyl]carbamoyl]-2-azabicyclo[3.1.0]hexan-2-yl]-2-oxoethyl]-1H-pyrazolo[3,4-c]pyridine-3-carboxamide [Vulpetti 2018]; 3'-(aminomethyl)-5-(3-methylbutanamido)-N-(1,2,3,4-tetrahydronaphthalen-1-yl)[1,1'-biphenyl]-3-carboxamide (incorrect configuration definition!) [Vulpetti 2018]; 3'-(aminomethyl)-N-benzyl[1,1'-biphenyl]-3-carboxamide [Vulpetti 2018]; 3'-(aminomethyl)-N-[(1R)-1,2,3,4-tetrahydronaphthalen-1-yl][1,1'-biphenyl]-3-carboxamide [Vulpetti 2018]; 3'-(aminomethyl)-N-[(1S)-1,2,3,4-tetrahydronaphthalen-1-yl][1,1'-biphenyl]-3-carboxamide [Vulpetti 2018, Karki 2019]; 3-([3-[3-(aminomethyl)anilino]-1H-pyrazolo[3,4-d]pyrimidin-4-yl]amino)phenol [Vulpetti 2018]; 3-[[(2-carbamoyl-1H-indol-5-yl)oxy]methyl]benzoic acid [Vulpetti 2018, Lorthiois 2017]; methyl 2-([[(2S)-2-[[3-(trifluoromethoxy)phenyl]carbamoyl]pyrrolidine-1-carbonyl]amino]methyl)benzoate [Vulpetti 2018, Lorthiois 2017]
Inhibitors (-) in Homo sapiens: N-[3'-(aminomethyl)[1,1'-biphenyl]-3-yl]-2-phenylacetamide [Vulpetti 2018]; N-[3'-(aminomethyl)[1,1'-biphenyl]-3-yl]-3-methylbutanamide [Vulpetti 2018]; N-[3'-(aminomethyl)[1,1'-biphenyl]-3-yl]-3-phenylpropanamide [Vulpetti 2018]; N-[3'-(aminomethyl)[1,1'-biphenyl]-3-yl]acetamide [Vulpetti 2018]; N-[3'-(aminomethyl)[1,1'-biphenyl]-3-yl]benzamide [Vulpetti 2018]; (1R,3S,5R)-2-aza-bicyclo[3.1.0]hexane-2,3-dicarboxylic acid 2-[(1-carbamoyl-1H-indol-3-yl)-amide] 3-[(2-fluoro-3-trifluoromethoxyphenyl)-amide] [Lorthiois 2017]; (1R,3S,5R)-2-aza-bicyclo[3.1.0]hexane-2,3-dicarboxylic acid 2-[(1-carbamoyl-1H-indol-3-yl)-amide] 3-[(2-fluoro-3-trifluoromethylphenyl)-amide] [Lorthiois 2017]; (1R,3S,5R)-2-aza-bicyclo[3.1.0]hexane-2,3-dicarboxylic acid 2-[(1-carbamoyl-1H-indol-3-yl)-amide] 3-[(3-chlorophenyl)-amide] [Lorthiois 2017]; (1R,3S,5R)-2-aza-bicyclo[3.1.0]hexane-2,3-dicarboxylic acid 2-[(1-carbamoyl-1H-indol-3-yl)-amide] 3-[(3-difluoromethoxyphenyl)-amide] [Lorthiois 2017]; (1R,3S,5R)-2-aza-bicyclo[3.1.0]hexane-2,3-dicarboxylic acid 2-[(1-carbamoyl-1H-indol-3-yl)-amide] 3-[(3-methoxyphenyl)-amide] [Lorthiois 2017]; (1R,3S,5R)-2-aza-bicyclo[3.1.0]hexane-2,3-dicarboxylic acid 2-[(1-carbamoyl-1H-indol-3-yl)-amide] 3-[(3-trifluoromethoxyphenyl)-amide] [Lorthiois 2017]; (1R,3S,5R)-2-aza-bicyclo[3.1.0]hexane-2,3-dicarboxylic acid 3-[(3-bromophenyl)amide] 2-[(1-carbamoyl-1H-indol-3-yl)amide] [Lorthiois 2017]; (1R,3S,5R)-2-aza-bicyclo[3.1.0]hexane-2,3-dicarboxylic acid 3-[(6-bromo-pyridin-2-yl)-amide] 2-[(1-carbamoyl-1H-indol-3-yl)-amide] [Lorthiois 2017]; (1R,3S,5R)-2-azabicyclo[3.1.0]hexane-2,3-dicarboxylic acid 2-[(1-carbamoyl-1H-indol-3-yl)-amide] 3-[(6-trifluoromethyl-pyridin-2-yl)-amide] [Lorthiois 2017]; (1S,2S,5R)-3-aza-bicyclo[3.1.0]hexane-2,3-dicarboxylic acid 3-[(1-carbamoyl-1H-indol-3-yl)-amide] 2-[(3-trifluoromethoxyphenyl)-amide] [Lorthiois 2017]; (2S)-N2-(diphenylmethyl)-N1-(1-methyl-1H-indol-3-yl)pyrrolidine-1,2-dicarboxamide [Lorthiois 2017]; (2S,4R)-4-fluoro-pyrrolidine-1,2-dicarboxylic acid 1-[(1-carbamoyl-1H-indol-3-yl)-amide] 2-[(3-trifluoromethoxy-phenyl)-amide] [Lorthiois 2017]; (2S,4R)-4-methyl-pyrrolidine-1,2-dicarboxylic acid 1-[(1-carbamoyl-1H-indol-3-yl)-amide] 2-[(3-trifluoromethoxyphenyl)-amide] [Lorthiois 2017]; (2S,4S)-4-amino-pyrrolidine-1,2-dicarboxylic acid 1-[(1-carbamoyl-1H-indol-3-yl)-amide] 2-[(3-trifluoromethoxyphenyl)-amide] [Lorthiois 2017]; (2S,4S)-4-fluoro-pyrrolidine-1,2-dicarboxylic acid 1-[(1-carbamoyl-1H-indol-3-yl)-amide] 2-[(3-trifluoromethoxyphenyl)-amide] [Lorthiois 2017]
Inhibitors (-) in Homo sapiens: (2S,4S)-4-hydroxy-pyrrolidine-1,2-dicarboxylic acid 1-[(1-carbamoyl-1H-indol-3-yl)-amide] 2-[(3-trifluoromethoxyphenyl)-amide] [Lorthiois 2017]; (2S,4S)-4-methyl-pyrrolidine-1,2-dicarboxylic acid 1-[(1-carbamoyl-1H-indol-3-yl)-amide] 2-[(3-trifluoromethoxy-phenyl)-amide [Lorthiois 2017]; (R)-pyrrolidine-1,2-dicarboxylic acid 1-[(1-carbamoyl-1H-indol-3-yl)-amide] 2-[(3-trifluoromethoxyphenyl)-amide] [Lorthiois 2017]; (S)-4,4-difluoro-pyrrolidine-1,2-dicarboxylic acid 1-[(1-carbamoyl-1H-indol-3-yl)-amide] 2-[(3-trifluoromethoxyphenyl)-amide] [Lorthiois 2017]; (S)-piperidine-1,2-dicarboxylic acid 1-[(1-carbamoyl-1H-indol-3-yl)-amide] 2-[(3-trifluoromethoxyphenyl)-amide] [Lorthiois 2017]; (S)-pyrrolidine-1,2-dicarboxylic acid 1-[(1-carbamoyl-1H-indol-3-yl)-amide] 2-[(3-trifluoromethoxyphenyl)-amide] [Lorthiois 2017]; (S)-pyrrolidine-1,2-dicarboxylic acid 1-[(1-methyl-1H-indol-3-yl)-amide] 2-[(3-trifluoromethoxyphenyl)-amide] [Lorthiois 2017]; 1-(2-((1R,3S,5R)-3-((6-bromopyridin-2-yl)carbamoyl)-2-azabicyclo[3.1.0]hexan-2-yl)-2-oxoethyl)-1H-indazole-3-carboxamide [Lorthiois 2017]; 1-[2-[(1R,3S,5R)-3-[[(1R)-1-(3-chloro-2-fluorophenyl)ethyl]carbamoyl]-2-azabicyclo[3.1.0]hexan-2-yl]-2-oxoethyl]-1H-indazole-3-carboxamide [Lorthiois 2017]; [2-([3'-[(1S)-1-amino-2-hydroxyethyl][1,1'-biphenyl]-3-yl]methoxy)phenyl]acetic acid (selective inhibitor) [Karki 2019]
IC50 in Homo sapiens: 0.000006 mM for 1-(2-[(1R,3S,5R)-3-[(6-bromopyridin-2-yl)carbamoyl]-2-azabicyclo[3.1.0]hexan-2-yl]-2-oxoethyl)-1H-indazole-3-carboxamide (at pH 7.5 and 25°C) [Vulpetti 2018]; 0.000017 mM for 1-[2-[(1R,3S,5R)-3-[[(1R)-1-(3-chloro-2-fluorophenyl)ethyl]carbamoyl]-2-azabicyclo[3.1.0]hexan-2-yl]-2-oxoethyl]-1H-pyrazolo[3,4-c]pyridine-3-carboxamide (at pH 7.5 and 25°C) [Vulpetti 2018]; 0.0034 mM for 3'-(aminomethyl)-5-(3-methylbutanamido)-N-(1,2,3,4-tetrahydronaphthalen-1-yl)[1,1'-biphenyl]-3-carboxamide (incorrect configuration definition!) (at pH 7.5 and 25°C) [Vulpetti 2018]; 0.014 mM for methyl 2-([[(2S)-2-[[3-(trifluoromethoxy)phenyl]carbamoyl]pyrrolidine-1-carbonyl]amino]methyl)benzoate (at pH 7.5 and 25°C) [Vulpetti 2018, Lorthiois 2017]; 0.02 mM for 3-([3-[3-(aminomethyl)anilino]-1H-pyrazolo[3,4-d]pyrimidin-4-yl]amino)phenol (at pH 7.5 and 25°C) [Vulpetti 2018]; 0.043 mM for N-[3'-(aminomethyl)[1,1'-biphenyl]-3-yl]-2-phenylacetamide (at pH 7.5 and 25°C) [Vulpetti 2018]; 0.044 mM for (2S)-2-([4-[3-(aminomethyl)anilino]pyrimidin-2-yl]amino)-3-methylbutanoic acid (at pH 7.5 and 25°C) [Vulpetti 2018]; 0.054 mM for 3'-(aminomethyl)-N-[(1S)-1,2,3,4-tetrahydronaphthalen-1-yl][1,1'-biphenyl]-3-carboxamide (at pH 7.5 and 25°C) [Vulpetti 2018]; 0.075 mM for (2S)-2-([4-[3-(aminomethyl)anilino]quinazolin-2-yl]amino)-3-methylbutanoic acid (at pH 7.5 and 25°C) [Vulpetti 2018]; 0.084 mM for (1R,2S)-2-([4-[3-(aminomethyl)anilino]quinazolin-2-yl]amino)cyclohexane-1-carboxylic acid (at pH 7.5 and 25°C) [Vulpetti 2018]; 0.098 mM for 3'-(aminomethyl)-N-[(1R)-1,2,3,4-tetrahydronaphthalen-1-yl][1,1'-biphenyl]-3-carboxamide (at pH 7.5 and 25°C) [Vulpetti 2018]; 0.12 mM for N-[3'-(aminomethyl)[1,1'-biphenyl]-3-yl]-3-methylbutanamide (at pH 7.5 and 25°C) [Vulpetti 2018]; 0.14 mM for N-[3'-(aminomethyl)[1,1'-biphenyl]-3-yl]-3-phenylpropanamide (at pH 7.5 and 25°C) [Vulpetti 2018]; 0.257 mM for N-[3'-(aminomethyl)[1,1'-biphenyl]-3-yl]benzamide (at pH 7.5 and 25°C) [Vulpetti 2018]; 0.31 mM for 3'-(aminomethyl)-N-benzyl[1,1'-biphenyl]-3-carboxamide (at pH 7.5 and 25°C) [Vulpetti 2018]; 0.69 mM for N-[3'-(aminomethyl)[1,1'-biphenyl]-3-yl]acetamide (at pH 7.5 and 25°C) [Vulpetti 2018]; 0.000006 mM for (1R,3S,5R)-2-aza-bicyclo[3.1.0]hexane-2,3-dicarboxylic acid 3-[(6-bromo-pyridin-2-yl)-amide] 2-[(1-carbamoyl-1H-indol-3-yl)-amide] (at pH 7.5 and 25°C) [Lorthiois 2017]; 0.000012 mM for (1R,3S,5R)-2-aza-bicyclo[3.1.0]hexane-2,3-dicarboxylic acid 2-[(1-carbamoyl-1H-indol-3-yl)-amide] 3-[(2-fluoro-3-trifluoromethoxyphenyl)-amide] (at pH 7.5 and 25°C) [Lorthiois 2017]
IC50 in Homo sapiens: 0.000014 mM for (1R,3S,5R)-2-azabicyclo[3.1.0]hexane-2,3-dicarboxylic acid 2-[(1-carbamoyl-1H-indol-3-yl)-amide] 3-[(6-trifluoromethyl-pyridin-2-yl)-amide] (at pH 7.5 and 25°C) [Lorthiois 2017]; 0.000023 mM for (1R,3S,5R)-2-aza-bicyclo[3.1.0]hexane-2,3-dicarboxylic acid 2-[(1-carbamoyl-1H-indol-3-yl)-amide] 3-[(2-fluoro-3-trifluoromethylphenyl)-amide] (at pH 7.5 and 25°C) [Lorthiois 2017]; 0.000045 mM for (1R,3S,5R)-2-aza-bicyclo[3.1.0]hexane-2,3-dicarboxylic acid 3-[(3-bromophenyl)amide] 2-[(1-carbamoyl-1H-indol-3-yl)amide] (at pH 7.5 and 25°C) [Lorthiois 2017]; 0.00005 mM for (1R,3S,5R)-2-aza-bicyclo[3.1.0]hexane-2,3-dicarboxylic acid 2-[(1-carbamoyl-1H-indol-3-yl)-amide] 3-[(3-trifluoromethoxyphenyl)-amide] (at pH 7.5 and 25°C) [Lorthiois 2017]; 0.00005 mM for (2S,4R)-4-fluoro-pyrrolidine-1,2-dicarboxylic acid 1-[(1-carbamoyl-1H-indol-3-yl)-amide] 2-[(3-trifluoromethoxy-phenyl)-amide] (at pH 7.5 and 25°C) [Lorthiois 2017]; 0.00015 mM for (1R,3S,5R)-2-aza-bicyclo[3.1.0]hexane-2,3-dicarboxylic acid 2-[(1-carbamoyl-1H-indol-3-yl)-amide] 3-[(3-chlorophenyl)-amide] (at pH 7.5 and 25°C) [Lorthiois 2017]; 0.00015 mM for (1R,3S,5R)-2-aza-bicyclo[3.1.0]hexane-2,3-dicarboxylic acid 2-[(1-carbamoyl-1H-indol-3-yl)-amide] 3-[(3-difluoromethoxyphenyl)-amide] (at pH 7.5 and 25°C) [Lorthiois 2017]; 0.0003 mM for (2S,4S)-4-methyl-pyrrolidine-1,2-dicarboxylic acid 1-[(1-carbamoyl-1H-indol-3-yl)-amide] 2-[(3-trifluoromethoxy-phenyl)-amide (at pH 7.5 and 25°C) [Lorthiois 2017]; 0.00032 mM for (1R,3S,5R)-2-aza-bicyclo[3.1.0]hexane-2,3-dicarboxylic acid 2-[(1-carbamoyl-1H-indol-3-yl)-amide] 3-[(3-methoxyphenyl)-amide] (at pH 7.5 and 25°C) [Lorthiois 2017]; 0.00045 mM for (S)-4,4-difluoro-pyrrolidine-1,2-dicarboxylic acid 1-[(1-carbamoyl-1H-indol-3-yl)-amide] 2-[(3-trifluoromethoxyphenyl)-amide] (at pH 7.5 and 25°C) [Lorthiois 2017]; 0.0005 mM for (2S,4S)-4-amino-pyrrolidine-1,2-dicarboxylic acid 1-[(1-carbamoyl-1H-indol-3-yl)-amide] 2-[(3-trifluoromethoxyphenyl)-amide] (at pH 7.5 and 25°C) [Lorthiois 2017]; 0.0005 mM for (S)-pyrrolidine-1,2-dicarboxylic acid 1-[(1-carbamoyl-1H-indol-3-yl)-amide] 2-[(3-trifluoromethoxyphenyl)-amide] (at pH 7.5 and 25°C) [Lorthiois 2017]; 0.00065 mM for (1S,2S,5R)-3-aza-bicyclo[3.1.0]hexane-2,3-dicarboxylic acid 3-[(1-carbamoyl-1H-indol-3-yl)-amide] 2-[(3-trifluoromethoxyphenyl)-amide] (at pH 7.5 and 25°C) [Lorthiois 2017]; 0.0007 mM for (2S,4S)-4-fluoro-pyrrolidine-1,2-dicarboxylic acid 1-[(1-carbamoyl-1H-indol-3-yl)-amide] 2-[(3-trifluoromethoxyphenyl)-amide] (at pH 7.5 and 25°C) [Lorthiois 2017]
IC50 in Homo sapiens: 0.00085 mM for (2S,4R)-4-methyl-pyrrolidine-1,2-dicarboxylic acid 1-[(1-carbamoyl-1H-indol-3-yl)-amide] 2-[(3-trifluoromethoxyphenyl)-amide] (at pH 7.5 and 25°C) [Lorthiois 2017]; 0.0014 mM for (2S,4S)-4-hydroxy-pyrrolidine-1,2-dicarboxylic acid 1-[(1-carbamoyl-1H-indol-3-yl)-amide] 2-[(3-trifluoromethoxyphenyl)-amide] (at pH 7.5 and 25°C) [Lorthiois 2017]; 0.0058 mM for (2S)-N2-(diphenylmethyl)-N1-(1-methyl-1H-indol-3-yl)pyrrolidine-1,2-dicarboxamide (at pH 7.5 and 25°C) [Lorthiois 2017]; 0.02 mM for (S)-pyrrolidine-1,2-dicarboxylic acid 1-[(1-methyl-1H-indol-3-yl)-amide] 2-[(3-trifluoromethoxyphenyl)-amide] (at pH 7.5 and 25°C) [Lorthiois 2017]; 0.022 mM for (S)-piperidine-1,2-dicarboxylic acid 1-[(1-carbamoyl-1H-indol-3-yl)-amide] 2-[(3-trifluoromethoxyphenyl)-amide] (at pH 7.5 and 25°C) [Lorthiois 2017]; 0.03 mM for (R)-pyrrolidine-1,2-dicarboxylic acid 1-[(1-carbamoyl-1H-indol-3-yl)-amide] 2-[(3-trifluoromethoxyphenyl)-amide] (at pH 7.5 and 25°C) [Lorthiois 2017]; 0.000012 mM for [2-([3'-[(1S)-1-amino-2-hydroxyethyl][1,1'-biphenyl]-3-yl]methoxy)phenyl]acetic acid (pH and temperature not specified in the publication) [Karki 2019]; 0.037 mM for 3'-(aminomethyl)-N-[(1S)-1,2,3,4-tetrahydronaphthalen-1-yl][1,1'-biphenyl]-3-carboxamide (pH and temperature not specified in the publication) [Karki 2019]
KM in Homo sapiens: 2.95 mM for Benzyloxycarbonyl-Lys-thiobenzyl ester (mutant enzyme S94Y/T214S/S215W) [Kim 1995]; 3.3 mM for Benzyloxycarbonyl-Lys-thiobenzyl ester (mutant enzyme S94Y/T214S) [Kim 1995]; 3.79 mM for Benzyloxycarbonyl-Lys-thiobenzyl ester (wild-type enzyme) [Kim 1995]; 4.72 mM for Benzyloxycarbonyl-Lys-thiobenzyl ester (mutant enzyme S94Y/S214W) [Kim 1995]; 5.15 mM for Benzyloxycarbonyl-Lys-thiobenzyl ester (mutant enzyme S94Y) [Kim 1995]; 5.64 mM for Benzyloxycarbonyl-Lys-thiobenzyl ester (mutant enzyme T214S) [Kim 1995]; 6.37 mM for Benzyloxycarbonyl-Lys-thiobenzyl ester (mutant enzyme T214S/S215W) [Kim 1995]; 11.44 mM for Benzyloxycarbonyl-Lys-thiobenzyl ester (mutant enzyme S215W) [Kim 1995]
kcat in Homo sapiens: 1.3 s-1 for Benzyloxycarbonyl-Lys-thiobenzyl ester (wild-type enzyme) [Kim 1995]; 1.84 s-1 for Benzyloxycarbonyl-Lys-thiobenzyl ester (mutant enzyme T214S) [Kim 1995]; 4.5 s-1 for Benzyloxycarbonyl-Lys-thiobenzyl ester (mutant enzyme S215W) [Kim 1995]; 6.31 s-1 for Benzyloxycarbonyl-Lys-thiobenzyl ester (mutant enzyme S94Y/S214W) [Kim 1995]; 7.06 s-1 for Benzyloxycarbonyl-Lys-thiobenzyl ester (mutant enzyme T214S/S215W) [Kim 1995]; 7.45 s-1 for Benzyloxycarbonyl-Lys-thiobenzyl ester (mutant enzyme S94Y) [Kim 1995]; 12 s-1 for Benzyloxycarbonyl-Lys-thiobenzyl ester (mutant enzyme S94Y/T214S) [Kim 1995]; 21.3 s-1 for Benzyloxycarbonyl-Lys-thiobenzyl ester (mutant enzyme S94Y/T214S/S215W) [Kim 1995]
Specific activity in Homo sapiens: assay methods [Harper 1985, Reid 1981]; complement factor D identified as mediator of rosette formation of parasitized red blood cells pRBC, induces 30 to 40% of de novo rosetting, de novo rosetting experiments described [Luginbuehl 2007]
Function in Homo sapiens: physiological function (PDGF-D plays an important role in breast tumor aggressiveness and this process is mechanistically linked with the activation of Notch and NF-kappaB signaling) [Ahmad 2011]; physiological function (serum VEGF-D levels are greater in patients with lympangioleiomyomatosis with lymphatic involvement) [Glasgow 2009]; physiological function (interleukin-7/interleukin-7R induce VEGF-D up-regulation and promote lymphangiogenesis via c-Fos/c-Jun pathway in lung cancer) [Ming 2009]; physiological function (in total 150 gastric cancer patients who underwent radical gastrectomy are analyzed (75 cases presented with hepatic metastases and 75 cases presented without any recurrences). Significant association is shown between VEGF-D expression and hepatic metastasis from gastric cancer after radical gastrectomy) [Deng 2009]; the substrate-binding, or exosite, region displays a well defined and rigid conformation. A salt bridge between Arg202 on the self-inhibitory loop and Asp177 locks the S1 pocket and rigidifies the exosite. Asp-His-Ser catalytic site. The enzyme exhibits conformational dynamics like thrombin, but unlike in thrombin a mechanism has evolved in factor D that locks the unbound native state into an ordered inactive conformation via the self-inhibitory loop. The Asp-His-Ser catalytic site of the enzyme is in an enzymatically active conformation induced by substrate binding at the exosite [Forneris 2014]; physiological function (human factor D is a self-inhibited thrombin-like serine proteinase that is critical for amplification of the complement immune response) [Forneris 2014]; physiological function (targeting of the enzyme's exosite causes inhibition of the pathway complement activation) [Katschke 2012]; malfunction (knockdown of complement factor D in senescent fibroblasts significantly reduces the increase of matrix metalloproteinase 1 in the co-cultured young fibroblasts) [Ezure 2019]; physiological function (treatment of young fibroblasts with complement factor D results in increased matrix metalloproteinase 1 gene expression) [Ezure 2019]
Expression in Homo sapiens: down-regulated (silencing the expression of PDGF-D by siRNA in PDGF-D high expressing MDA-MB-231 and SUM-149 cells shows decreased cell proliferation and increased apoptosis) [Ahmad 2011]; up-regulated (overexpression of PDGF-D in PDGF-D low expressing breast cancer cell lines MDA-MB-468 and MCF-7 cells by cDNA transfection shows increased cell proliferation. PDGF-D overexpression is positively correlated with the expression of Notch-1 and Jagged-1, and the expression of mesenchymal markers (Vimentin and ZEB-2) with concomitant decreased expression of epithelial marker E-cadherin. PDGF-D over-expression leads to increased DNA binding activity of NF-kappaB) [Ahmad 2011]; up-regulated (in lung cancer cell lines, interleukin-7/interleukin-7 receptor increase the expression of VEGF-D and phosphorylation of c-Fos/c-Jun, induce c-Fos and c-Jun heterodimer formation, and enhance c-Fos/c-Jun DNA binding activity to regulate VEGF-D expression) [Ming 2009]; down-regulated (deguelin, a rotenoid of the flavonoid family, significantly down-regulates the expression of VEGF-D both at the mRNA and protein level in VEGF-D transfected LL/2 Lewis lung cells) [Hu 2010]; up-regulated (enzyme gene and protein expression are increased in the dermal layer of skin specimens from aged subjects (more than70 years old), compared to young subjects (younger than 20 years old)) [Ezure 2019]
Localisation in Homo sapiens: cytoplasm (is mainly expressed in the cytoplasm of tumor cells) [Li 2009]; occasionally in peritumoral stroma [Li 2009]; cytoplasm (PDGF-D is expressed uniformly in the cytoplasm of medial smooth muscle cells of the arteries and variably by some adventitial cells. PDGF-D expression is present in the epithelial cytoplasm of some, but not all, distal tubules and collecting ducts and in podocytes) [Liu 2008]
Source tissue in Homo sapiens: plasma [Harper 1985, Davies 1979, Lesavre 1979, Volanakis 1977, Harris 2005]; peritoneal dialysis fluid (of patients on chronic ambulatory peritoneal dialysis) [Catana 1991]; urine (of patients with chronic renal failure) [Miyata 1990]; peritoneal dialysis fluid [Volanakis 1993]; urine [Volanakis 1993]; hepatocyte normal hepatocytes synthesize factor D constitutively. The liver may be a major source of plasma factor D [Kitano 2000]; blood plasma [Sprong 2006, Oda 2004]; blood (parasitized red blood cells, pRBC, infected by Plasmodium falciparum, rosetting serum dependent for the strains FCR3S1.2 and Malayan Camp) [Luginbuehl 2007]; epithelial ovarian carcinoma and tumoral lymphatic vessels, high expression of VEGF-D is closely associated with the FIGO stage, intratumoral lymphatic vessels, tumoral lymphatic invasion, and lymph node metastasis as well as a shorter overall survival [Li 2009]; AGS cell (low levels of vegf-D mRNA) [Schaefer 2008]; gastric cell line [Schaefer 2008]; KATO-III cell (low levels of vegf-D mRNA) [Schaefer 2008]; MKN-28 cell (low levels of vegf-D mRNA) [Schaefer 2008]; MKN-45 cell (5- to 8fold higher amounts of vegf-D mRNA as the other gastric cell lines) [Schaefer 2008]; artery (PDGF-D is widely expressed in most neointimas in arteries exhibiting the chronic arteriopathy of chronic allograft nephropathy and is only weakly expressed in a small proportion of sclerotic arteries. The neointimal cells expressing PDGF-D are alpha-smooth muscle actin-expressing cells, but not infiltrating macrophages or endothelial cells) [Liu 2008]; kidney (PDGF-D is uniformly expressed in visceral epithelial cells and arteriolar wall in normal kidneys, kidneys with acute vascular rejection, and kidneys with chronic allograft nephropathy. In kidneys with acute vascular rejection, PDGF-D is expressed in arterial medial smooth muscle cells, some adventitial cells, and some neointimal cells that also have alpha-smooth muscle actin expression) [Liu 2008]; present in distal tubule and duct. Absent from proximal tubule and interstitium [Liu 2008]; podocyte [Liu 2008]; breast cancer cell line (PDGF-D high-expressing breast cancer cell line SUM-149 is more invasive compared to low-expressing cell lines) [Ahmad 2011]; MCF-7 cell (low PDGF-D expressing breast cancer cell line is less invasive) [Ahmad 2011]; MDA-MB-231 cell (PDGF-D expressing breast cancer cell lines are more invasive compared to non-expressing cell lines) [Ahmad 2011]; MDA-MB-468 cell (low PDGF-D expressing breast cancer cell line is less invasive) [Ahmad 2011]
Source tissue in Homo sapiens: serum [Glasgow 2009]; A-549 cell [Ming 2009]; NCI-H460 cell [Ming 2009]; SK-MES-1 cell [Ming 2009]; gastric cancer cell [Deng 2009]; fibroblast [Ezure 2019]; skin [Ezure 2019]
Post-translational modification in Homo sapiens: proteolytic modification (profactor D) [Jing 1999]; no modification (no potential N-glycosylation site, no carbohydrate is present in the purified protein) [Volanakis 1993]

References:
[Harper 1985] Harper, J.W.; Hemmi, K.; Powers, J.C. Reaction of serine proteases with substituted isocoumarins: discovery of 3,4-dichloroisocoumarin, a new general mechanism based serine protease inhibitor (1985), Biochemistry, 24, 1831-1841.
[Davis III 1984] Davis III, A.E.; Alper, C.A. Factor D of the alternative complement pathway (1984), Methods Enzym. Anal. , 3rd Ed. (Bergmeyer, H. U. , ed. ), 5, 549-553.
[Reid 1981] Reid, K.B.M.; Johnson, D.M.A.; Gagnon, J.; Prohaska, R. Preparation of human factor D of the alternative pathway of complement (1981), Methods Enzymol., 80, 134-143.
[Davies 1979] Davies, A.E.; Zalut, C.; Rosen, F.S.; Alper, C.A. Human factor D of the alternative complement pathway. Physicochemical characteristics and N-terminal amino acid sequence (1979), Biochemistry, 18, 5082-5087.
[Lesavre 1979] Lesavre, P.H.; Hugli, T.E.; Esser, A.F.; Müller-Eberhard, H.J. The alternative pathway C3/C5 convertase: chemical basis of factor B activation (1979), J. Immunol., 123, 529-534.
[Volanakis 1977] Volanakis, J.E.; Schrohenloher, R.E.; Stroud, R.M. Human factor D of the alternative complement pathway: purification and characterization (1977), J. Immunol., 119, 337-342.
[Jing 1999] Jing, H.; Macon, K.J.; Moore, D.; DeLucas, L.J.; Volanakis, J.E.; Narayana, S.V.L. Structural basis of profactor D activation: from a highly flexible zymogen to a novel self-inhibited serine protease, complement factor D (1999), EMBO J., 18, 804-814.
[Balke 1995] Balke, N.; Holtkamp, U.; Hörl, W.H.; Tschesche, H. Inhibition of degranulation of human polymorphonuclear leukocytes by complement factor D (1995), FEBS Lett., 371, 300-302.
[Kim 1995] Kim, S.; Narayana, S.V.L.; Volanakis, J.E. Crystal structure of a complement factor D mutant expressing enhanced catalytic activity [published erratum appears in J Biol Chem 1995 Dec 29;270(52):31414 (1995), J. Biol. Chem., 270, 24399-24405.
[Cole 1997] Cole, L.B.; Chu, N.; Kilpatrick, J.M.; Volanakis, J.E.; Narayana, S.V.L.; Babu, Y.S. Structure of diisopropyl fluorophosphate-inhibited factor D (1997), Acta Crystallogr. Sect. D, 53, 143-150.
[Jing 1998] Jing, H.; Babu, Y.S.; Moore, D.; Kilpatrick, J.M.; Liu, X.Y.; Volanakis, J.E.; Narayana, S.V.L. Structures of native and complexed complement factor D: implications of the atypical His57 conformation and self-inhibitory loop in the regulation of specific serine protease activity (1998), J. Mol. Biol., 282, 1061-1081.
[Catana 1991] Catana, E.; Schifferli, J.A. Purification of human complement factor D from the peritoneal fluid of patients on chronic ambulatory peritoneal dialysis (1991), J. Immunol. Methods, 138, 265-271.
[Miyata 1990] Miyata, T.; Oda, O.; Inagi, R.; Sugiyama, S.; Miyama, A.; Maeda, K.; Nakashima, I.; Yamanaka, N. Molecular and functional identification and purification of complement component factor D from urine of patients with chronic renal failure (1990), Mol. Immunol., 27, 637-644.
[Volanakis 1993] Volanakis, J.E.; Barnum, S.R.; Kilpatrick, J.M. Purification and properties of human factor D (1993), Methods Enzymol., 223, 82-97.
[Kitano 2000] Kitano, E.; Kitamura, H. Synthesis of factor D by normal human hepatocytes (2000), Int. Arch. Allergy Immunol., 122, 299-302.
[Sprong 2006] Sprong, T.; Roos, D.; Weemaes, C.; Neeleman, C.; Geesing, C.L.; Mollnes, T.E.; van Deuren, M. Deficient alternative complement pathway activation due to factor D deficiency by 2 novel mutations in the complement factor D gene in a family with meningococcal infections (2006), Blood, 107, 4865-4870.
[Oda 2004] Oda, O.; Nagaya, T.; Ogawa, H. Analysis of protein absorbed by LDL column (Liposorber) with special reference to complement component factor D (2004), Clin. Chim. Acta, 342, 155-160.
[Harris 2005] Harris, C.L.; Abbott, R.J.; Smith, R.A.; Morgan, B.P.; Lea, S.M. Molecular dissection of interactions between components of the alternative pathway of complement and decay accelerating factor (CD55) (2005), J. Biol. Chem., 280, 2569-2578.
[Luginbuehl 2007] Luginbuehl, A.; Nikolic, M.; Beck, H.P.; Wahlgren, M.; Lutz, H.U. Complement factor D, albumin, and immunoglobulin G anti-band 3 protein antibodies mimic serum in promoting rosetting of malaria-infected red blood cells (2007), Infect. Immun., 75, 1771-1777.
[Li 2009] Li, L.; Liu, B.; Li, X.; Yang, S.; Xiao, J.; Chen, M.; Zhang, Y.; Ma, J. Vascular endothelial growth factor D and intratumoral lymphatics as independent prognostic factors in epithelial ovarian carcinoma (2009), Anat. Rec. (Hoboken), 292, 562-569.
[Schaefer 2008] Schaefer, G.; Wissmann, C.; Hertel, J.; Lunyak, V.; Hoecker, M. Regulation of vascular endothelial growth factor D by orphan receptors hepatocyte nuclear factor-4 alpha and chicken ovalbumin upstream promoter transcription factors 1 and 2 (2008), Cancer Res., 68, 457-466.
[Liu 2008] Liu, G.; Changsirikulchai, S.; Hudkins, K.L.; Banas, M.C.; Kowalewska, J.; Yang, X.; Wietecha, T.A.; Volpone, J.; Gilbertson, D.G.; Alpers, C.E. Identification of platelet-derived growth factor D in human chronic allograft nephropathy (2008), Hum. Pathol., 39, 393-402.
[Toivanen 2009] Toivanen, P.I.; Nieminen, T.; Viitanen, L.; Alitalo, A.; Roschier, M.; Jauhiainen, S.; Markkanen, J.E.; Laitinen, O.H.; Airenne, T.T.; Salminen, T.A.; Johnson, M.S.; Airenne, K.J.; Ylae-Herttuala, S. Novel vascular endothelial growth factor D (VEGF-D) variants with increased biological activity (2009), J. Biol. Chem., 284, 16037-1648.
[Kinnunen 2009] Kinnunen, K.; Kalesnykas, G.; Maehoenen, A.J.; Laidinen, S.; Holma, L.; Heikura, T.; Airenne, K.; Uusitalo, H.; Ylae-Herttuala, S. Baculovirus is an efficient vector for the transduction of the eye: comparison of baculovirus- and adenovirus-mediated intravitreal vascular endothelial growth factor D gene transfer in the rabbit eye (2009), J. Gene Med., 11, 382-389.
[Ahmad 2011] Ahmad, A.; Wang, Z.; Kong, D.; Ali, R.; Ali, S.; Banerjee, S.; Sarkar, F.H. Platelet-derived growth factor-D contributes to aggressiveness of breast cancer cells by up-regulating Notch and NF-kappaB signaling pathways (2011), Breast Cancer Res. Treat., 126, 15-25.
[Glasgow 2009] Glasgow, C.G.; Avila, N.A.; Lin, J.P.; Stylianou, M.P.; Moss, J. Serum vascular endothelial growth factor-D levels in patients with lymphangioleiomyomatosis reflect lymphatic involvement (2009), Chest, 135, 1293-1300.
[Ming 2009] Ming, J.; Zhang, Q.; Qiu, X.; Wang, E. Interleukin 7/interleukin 7 receptor induce c-Fos/c-Jun-dependent vascular endothelial growth factor-D up-regulation: a mechanism of lymphangiogenesis in lung cancer (2009), Eur. J. Cancer, 45, 866-873.
[Hu 2010] Hu, J.; Ye, H.; Fu, A; Chen, X.; Wang, Y.; Chen, X.; Ye, X.; Xiao, W.; Duan, X.; Wei, Y.; Chen, L. Deguelin-an inhibitor to tumor lymphangiogenesis and lymphatic metastasis by down-regulation of vascular endothelial cell growth factor-D in lung tumor model (2010), Int. J. Cancer, 127, 2455-2466.
[Deng 2009] Deng, J.; Liang, H.; Sun, D.; Pan, Y.; Wang, B.; Guo, Y. Vascular endothelial growth factor-D is correlated with hepatic metastasis from gastric cancer after radical gastrectomy (2009), Surgery, 146, 896-905.
[Forneris 2010] Forneris, F.; Ricklin, D.; Wu, J.; Tzekou, A.; Wallace, R.; Lambris, J.; Gros, P. Structures of C3b in complex with factors B and D give insight into complement convertase formation (2010), Science, 330, 1816-1820.
[Forneris 2014] Forneris, F.; Burnley, B.T.; Gros, P. Ensemble refinement shows conformational flexibility in crystal structures of human complement factor D (2014), Acta Crystallogr. Sect. D, 70, 733-743.
[Katschke 2012] Katschke, K.J.; Wu, P.; Ganesan, R.; Kelley, R.F.; Mathieu, M.A.; Hass, P.E.; Murray, J.; Kirchhofer, D.; Wiesmann, C.; van Lookeren Campagne, M. Inhibiting alternative pathway complement activation by targeting the factor D exosite (2012), J. Biol. Chem., 287, 12886-12892.
[Vulpetti 2018] Vulpetti, A.; Ostermann, N.; Randl, S.; Yoon, T.; Mac Sweeney, A.; Cumin, F.; Lorthiois, E.; Ruedisser, S.; Erbel, P.; Maibaum, J. Discovery and design of first benzylamine-based ligands binding to an unlocked conformation of the complement factor D (2018), ACS Med. Chem. Lett., 9, 490-495 .
[Ezure 2019] Ezure, T.; Sugahara, M.; Amano, S. Senescent dermal fibroblasts negatively influence fibroblast extracellular matrix-related gene expression partly via secretion of complement factor D (2019), Biofactors, 45, 556-562 .
[Huang 2015] Huang, W.; Kim, H.R. Dynamic regulation of platelet-derived growth factor D (PDGF-D) activity and extracellular spatial distribution by matriptase-mediated proteolysis (2015), J. Biol. Chem., 290, 9162-9170 .
[Lorthiois 2017] Lorthiois, E.; Anderson, K.; Vulpetti, A.; Rogel, O.; Cumin, F.; Ostermann, N.; Steinbacher, S.; Mac Sweeney, A.; Delgado, O.; Liao, S.M.; Randl, S.; Ruedisser, S.; Dussauge, S.; Fettis, K.; Kieffer, L.; de Erkenez, A.; Yang, L.; Hartwieg, C.; Argikar, U.A.; La Bonte, L.R.; Newton, R.; Kansara, V.; Flohr, S.; Hommel, U.; Jaffee, B.; Maibaum, J. Discovery of highly potent and selective small-molecule reversible factor D inhibitors demonstrating alternative complement pathway inhibition in vivo (2017), J. Med. Chem., 60, 5717-5735 .
[Karki 2019] Karki, R.G.; Powers, J.; Mainolfi, N.; Anderson, K.; Belanger, D.B.; Liu, D.; Ji, N.; Jendza, K.; Gelin, C.F.; Mac Sweeney, A.; Solovay, C.; Delgado, O.; Crowley, M.; Liao, S.M.; Argikar, U.A.; Flohr, S.; La Bonte, L.R.; Lorthiois, E.L.; Vulpetti, A.; Brown, A.; Long, D.; Prentiss, M.; Gradoux, N.; de Erkenez, A.; Cumin, F.; Adams, C.; Jaffe, B.; Mogi, M. Design, synthesis, and preclinical characterization of selective factor D inhibitors targeting the alternative complement pathway (2019), J. Med. Chem., 62, 4656-4668 .